Relations between molecules in a Homo sapiens pathway from HumanCyc.
The pairs below are inferred automatically from reactions and complexes. Any citations are for those, not for the pair itself.

ADSL catalyses a step that precedes the step catalysed by AK1, AK7 [PMID 1302001, 2004782, 16973378]; AK2 [PMID 5484814, 6182143, 8366112, 10958654, 16973378]; AK3, AK4, AK8 [PMID 16973378]; AK5 [PMID 1302001, 2004782, 9434148, 10215863, 16973378].
ADSS1 catalyses a step that precedes the step catalysed by ADSL [PMID 1592113, 8366112, 10958654, 15786719, 16973378].
ADSS2 catalyses a step that precedes the step catalysed by ADSL [PMID 1302001, 1592113, 2004782, 2004783, 8366112, 10958654 and 2 more].
Each of L-aspartate(1-), IMP(2-) is consumed under control of ADSS1 [PMID 1592113, 15786719]; ADSS2 [PMID 1592113, 2004783, 15786719].
adenosine 5'-monophosphate(2-) is consumed under control of AK1 [PMID 211388, 2542324]; AK2 [PMID 5484814, 6182143]; AK3 [PMID 218813]; AK4 [PMID 19766732]; AK5, AK7, AK8 [PMID 10215863, 21080915, 23416111].
N(6)-(1,2-dicarboxylatoethyl)-AMP(4-) is consumed under control of ADSL [PMID 1302001, 2004782, 8366112, 10958654, 16973378].
Each of L-aspartate(1-), IMP(2-) is used to produce N(6)-(1,2-dicarboxylatoethyl)-AMP(4-) [PMID 1592113, 15786719].
adenosine 5'-monophosphate(2-) is used to produce ADP(3-) [PMID 218813, 5484814, 6182143].
N(6)-(1,2-dicarboxylatoethyl)-AMP(4-) is used to produce fumarate(2-) [PMID 1302001, 2004782, 8366112, 10958654]; adenosine 5'-monophosphate(2-) [PMID 8366112, 10958654].
ADSL controls production of fumarate(2-) [PMID 1302001, 2004782, 8366112, 10958654, 16973378, 18388293 and 1 more]; adenosine 5'-monophosphate(2-) [PMID 8366112, 10958654, 16973378].
ADSS1 controls production of N(6)-(1,2-dicarboxylatoethyl)-AMP(4-) [PMID 1592113, 15786719].
ADSS2 controls production of N(6)-(1,2-dicarboxylatoethyl)-AMP(4-) [PMID 1592113, 2004783, 15786719].
Each of AK1, AK4, AK7, AK8 controls production of ADP(3-).
AK2 controls production of ADP(3-) [PMID 5484814, 6182143].
AK3 controls production of ADP(3-) [PMID 218813].
AK5 controls production of ADP(3-) [PMID 10215863].
L-aspartate(1-) reacts with IMP(2-) [PMID 1592113, 15786719].

Genes (10): ADSL, ADSS1, ADSS2, AK1, AK2, AK3, AK4, AK5, AK7, AK8
Small molecules (6): ADP(3-); IMP(2-); L-aspartate(1-); N(6)-(1,2-dicarboxylatoethyl)-AMP(4-); adenosine 5'-monophosphate(2-); fumarate(2-)

Pathway: adenosine ribonucleotides de novo biosynthesis